MNXR179796: R_ATP__R__mevalonate_5_phosphotransferase

Reaction: 2 (R)-mevalonate (MNXM1105057) + 9 ATP (MNXM3) = 9 ADP (MNXM40333) + 9 (R)-5-phosphomevalonate (MNXM738283)
Not balanced or not checked.
Compounds:
- (R)-mevalonate (MNXM1105057; chebi:36464), C6H11O4, charge -1, SMILES C[C@@](O)(CCO)CC(=O)[O-]
- ATP (MNXM3; chebi:30616), C10H12N5O13P3, charge -4, SMILES NC1=NC=NC2=C1N=CN2[C@@H]1O[C@H](COP(=O)([O-])OP(=O)([O-])OP(=O)([O-])[O-])[C@@H](O)[C@H]1O
- ADP (MNXM40333; chebi:456216), C10H12N5O10P2, charge -3, SMILES NC1=NC=NC2=C1N=CN2[C@@H]1O[C@H](COP(=O)([O-])OP(=O)([O-])[O-])[C@@H](O)[C@H]1O
- (R)-5-phosphomevalonate (MNXM738283; chebi:58146), C6H10O7P, charge -3, SMILES C[C@@](O)(CCOP(=O)([O-])[O-])CC(=O)[O-]

The same reaction in each source database:
- ModelSEED rxn31430 (R_ATP__R__mevalonate_5_phosphotransferase; R_ATP_R__mevalonate_5_phosphotransferase; R_R02245_c): 9 ATP + 2 Mevalonic acid = 9 ADP + 11 H+ + 9 5-phosphomevalonate
